N-(2-hydroxyhexacosanyl)-(4R)-hydroxysphinganine (cpd39922) in ModelSEED biochemistry

formula C44H89NO5, charge 0; SMILES CCCCCCCCCCCCCCCCCCCCCCCCC(O)C(=O)N[C@@H](CO)[C@H](O)[C@H](O)CCCCCCCCCCCCCC; InChIKey XNLFLZXNXQVPII-YIWOKQJZSA-N

Synonyms: 2-hydroxy-N-[(2S,3S,4R)-1,3,4-trihydroxyoctadecan-2-yl]hexacosanamide; Cer(t18:0/26:0(2-OH)); N-(2-hydroxyhexacosanoyl)-4R-hydroxysphinganine; N-(2-hydroxyhexacosanoyl)-phytoceramide; cer3_26; ceramide-3 (phytosphingosine:N-C26:2OH)

ChEBI 52374

Formed in:
- Phytosphingosine + 2-hydroxyhexacosanoyl-CoA <=> CoA + H+ + N-(2-hydroxyhexacosanyl)-(4R)-hydroxysphinganine (rxn50196)
- O2 + 2 H+ + N-hexacosanoyl-4-hydroxysphinganine + 2 Fe(II)-[cytochrome b5] <=> H2O + N-(2-hydroxyhexacosanyl)-(4R)-hydroxysphinganine + 2 Fe(III)-[cytochrome b5] (rxn50219)
- H2O + N-(2,3-dihydroxyhexacosanoyl)-(4S)-hydroxysphinganine + 2 Fe(III)-[cytochrome b5] <=> O2 + 2 H+ + N-(2-hydroxyhexacosanyl)-(4R)-hydroxysphinganine + 2 Fe(II)-[cytochrome b5] (rxn50221)